3'-LM1-NeuGc
KEGG glycan G00332
Also called: (Gal)2 (Glc)1 (GlcNAc)1 (Neu5Gc)1 (Cer)1

[Properties]
  Mass: 996.9 (Cer)
  Composition: (Gal)2 (Glc)1 (GlcNAc)1 (Neu5Gc)1 (Cer)1

[Reactions]
  H2O + 3'-LM1-NeuGc <=> N-Acylsphingosine + nLc4 (R06283, EC 3.2.1.123)

[Cross-references]
  CCSD
  :
  7580
  9148
  13630
  13660
  14484
  15869
  15893
  16047
  16686
  17098
  17115
  18401
  19354
  20656
  21087
  21277
  21296
  22272
  23082
  23158
  25290
  25529
  26068
  32882
  35167
  36636
  40687
  40806
  43395
  47383
  GlyTouCan:
  G03361KC
  JCGGDB:
  JCGG-STR012155
  GlycoEpitope:
  EP0303
  EP0315
